A KEGG module

## Reaction steps
(1) Nitrate => Nitrite. Nitrite + H2O + 2 Oxidized ferredoxin <=> Nitrate + 2 Reduced ferredoxin (R00791, EC 1.7.7.2); catalysed by ferredoxin-nitrate reductase (narB, K00367). Alternatively: Nitrite + NAD+ + H2O <=> Nitrate + NADH + H+ (R00794, EC 1.7.1.1, 1.7.1.2); catalysed by nitrate reductase (NAD(P)H) (NR, K10534). Genes: Arabidopsis NIA2, NIA1. Alternatively: Nitrite + NADP+ + H2O <=> Nitrate + NADPH + H+ (R00796, EC 1.7.1.2, 1.7.1.3); catalysed by nitrate reductase (NAD(P)H) (NR, K10534). Genes: Arabidopsis NIA2, NIA1. Alternatively: Nitrite + Acceptor + H2O <=> Nitrate + Reduced acceptor (R00798, EC 1.7.99.-); catalysed by assimilatory nitrate reductase electron transfer subunit (nasB, K00360), assimilatory nitrate reductase catalytic subunit (nasC, nasA, K00372).
(2) Nitrite => Ammonia. Ammonia + 2 H2O + 6 Oxidized ferredoxin <=> Nitrite + 6 Reduced ferredoxin + 6 H+ (R00790, EC 1.7.7.1); catalysed by ferredoxin-nitrite reductase (nirA, K00366). Genes: Arabidopsis NIR1. Alternatively: Ammonia + 3 NAD+ + 2 H2O <=> Nitrite + 3 NADH + 3 H+ (R00787, EC 1.7.1.15, 1.7.1.4); catalysed by nitrite reductase [NAD(P)H] (nasB, K00361), nitrite reductase (NAD(P)H) (NIT-6, K17877), nitrite reductase [NAD(P)H] small subunit (nasE, K26138), nitrite reductase [NAD(P)H] large subunit (nasD, nasB, K26139). Alternatively: Ammonia + 3 NADP+ + 2 H2O <=> Nitrite + 3 NADPH + 3 H+ (R00789, EC 1.7.1.4); catalysed by nitrite reductase [NAD(P)H] (nasB, K00361), nitrite reductase (NAD(P)H) (NIT-6, K17877), nitrite reductase [NAD(P)H] small subunit (nasE, K26138), nitrite reductase [NAD(P)H] large subunit (nasD, nasB, K26139).

## Required orthologs, block by block
(1) ferredoxin-nitrate reductase (narB, K00367) or nitrate reductase (NAD(P)H) (NR, K10534) or [complex of assimilatory nitrate reductase catalytic subunit (nasC, nasA, K00372) + optionally assimilatory nitrate reductase electron transfer subunit (nasB, K00360)]
(2) ferredoxin-nitrite reductase (nirA, K00366) or nitrite reductase (NAD(P)H) (NIT-6, K17877) or [complex of nitrite reductase [NAD(P)H] large subunit (nasD, nasB, K26139) + nitrite reductase [NAD(P)H] small subunit (nasE, K26138)] or nitrite reductase [NAD(P)H] (nasB, K00361)

## Logical definition
(K00367,K10534,(K00372-K00360)) (K00366,K17877,(K26139+K26138),K00361)

## Organisms with the complete set
- 2216 genomes: Bacteria 1840, Plants 180, Fungi 98, Archaea 60, Other 33, Protists 5
- Including Arabidopsis thaliana (thale cress), Bacillus subtilis subsp. subtilis 168

This module is Assimilatory nitrate reduction, nitrate => ammonia.
KEGG module M00531
Class: Pathway modules > Energy metabolism > Nitrogen metabolism

## Pathways
- Nitrogen metabolism (map00910)
- Metabolic pathways (map01100)
- Microbial metabolism in diverse environments (map01120)
- Nitrogen cycle (map01310)

## References
- Morozkina EV and Zvyagilskaya RA. Nitrate reductases: structure, functions, and effect of stress factors. Biochemistry (Mosc) 72:1151-60 (2007) doi:10.1134/S0006297907100124
